microRNA: hsa-miR-326
Species: Mus musculus
Database: miRTarBase
Content: experimentally tested microRNA to target interactions; genes are those of the organism named

Weak evidence from HITS-CLIP聽, PMID 24038734 (1):
- Tmem127 (transmembrane protein 127)
